MNXR159146: Lecithin-Cholesterol Acyltransferase, Formation of 1-Hexadecenoylglycerophosphoethanolamine (C16:1 Pe, Delta 9)

Reaction: Cholesterol ester (from FULLR2) + 1-Hexadecenoylglycerophosphoethanolamine (C16:1 Pe, Delta 9) = phosphatidylethanolamine + cholesterol
Not balanced or not checked.
Compounds:
- Cholesterol ester (from FULLR2) (MNXM10930; biggM:xolest2_hs), C28H45O2*, charge 0, SMILES [*]C(=O)O[C@H]1CC[C@@]2(C)C(=CC[C@H]3[C@@H]4CC[C@H]([C@H](C)CCCC(C)C)[C@@]4(C)CC[C@@H]32)C1
- 1-Hexadecenoylglycerophosphoethanolamine (C16:1 Pe, Delta 9) (MNXM744823; biggM:pe161_hs), C21H42NO7P, charge 0, SMILES CCCCCC/C=C/CCCCCCCC(=O)OCC(O)COP(=O)(O)OCCN
- phosphatidylethanolamine (MNXM115; chebi:16038), C7H12NO8P*2, charge 0, SMILES [*]C(=O)OCC(COP(=O)(O)OCCN)OC([*])=O
- cholesterol (MNXM726122; chebi:16113), C27H46O, charge 0, SMILES CC(C)CCC[C@@H](C)[C@H]1CC[C@H]2[C@@H]3CC=C4C[C@@H](O)CC[C@]4(C)[C@H]3CC[C@]12C

The same reaction in each source database:
- BiGG LCAT56e (Lecithin-Cholesterol Acyltransferase, Formation of 1-Hexadecenoylglycerophosphoethanolamine (C16:1 Pe, Delta 9)): Cholesterol ester (from FULLR2) + 1-Hexadecenoylglycerophosphoethanolamine (C16:1 Pe, Delta 9) = Chsterol c + Phosphatidylethanolamine (homo sapiens)
